SNARE complex (STX1A, SNAP29)

Organism: Homo sapiens

Subunits
Synaptosomal-associated protein 29 (SNAP29, UniProt O95721). SNAREs, Soluble N-ethylmaleimide-sensitive factor-attachment protein receptors, are essential proteins for fusion of cellular membranes. SNAREs localized on opposing membranes assemble to form a trans-SNARE complex, an extended, parallel four alpha-helical bundle that drives membrane fusion. SNAP29 is a SNARE involved in autophagy through the direct control of autophagosome membrane fusion with the lysososome membrane. Probably involved in multiple membrane trafficking steps.
Syntaxin-1A (STX1A, UniProt Q16623). Potentially involved in docking of synaptic vesicles at presynaptic active zones. May play a critical role in neurotransmitter exocytosis. May mediate Ca(2+)-regulation of exocytosis acrosomal reaction in sperm.